LCAT
Organism: Homo sapiens
Identifier: P04180
Protein name: Phosphatidylcholine-sterol acyltransferase

Regulation collected from pathway and interaction resources:
1. APOA1 (Apolipoprotein A-I) activates LCAT [BioGRID, DIP, HINT, HPRD, IntAct, KEGG, SIGNOR, SPIKE; PMID 10026251, 10222237, 15654758, 1587806, 1644835, 4335615, 17676061, 19860440, 16189514]
2. Signalling regulators without a cited paper, each activates LCAT: APOC1 [KEGG]
3. Signalling regulators without a cited paper, each inhibits LCAT: HP [Wang]
4. SP1 (Transcription factor Sp1) induces transcription of LCAT [DoRothEA-A, ExTRI, HTRI, HTRIdb, RegNetwork, TRED, TRRUST, DoRothEA confidence A; PMID 9610763]
5. SP3 (Transcription factor Sp3) induces transcription of LCAT [DoRothEA-A, ExTRI, HTRI, HTRIdb, ORegAnno, RegNetwork, TRED, TRRUST, DoRothEA confidence A; PMID 9610763]
6. STAT3 (Signal transducer and activator of transcription 3) induces transcription of LCAT [GEREDB, TRRUST, DoRothEA confidence D; PMID 12032172]
7. Small molecules without a cited paper, each acts on LCAT: 2733335, 5755 [CancerDrugsDB]

Intercellular roles and location: ecm, extracellular, intracellular, secreted, transmembrane